Kinase or kinase group: JAK group
Species: Homo sapiens
Database: Phospho.ELM

Substrates and sites (3):
- STAT2 (signal transducer and activator of transcription 2): Y690 EKVNLQERRKYLKHRLIVVSN; PMID 7532278
- STAT4 (signal transducer and activator of transcription 4): Y693 SRPTERGDKGYVPSVFIPIST; PMID 10961885
- STAT6 (signal transducer and activator of transcription 6): Y641 PEQMGKDGRGYVPATIKMTVE; PMID 10961885
